A lipid-related gene of Rattus norvegicus (LIPID MAPS Proteome Database).

Summary: cadmium-inducible gene; transcription upregulated by cadmium [RGD, Feb 2006]
KEGG pathways: Lysosome
GO function: cholesterol binding (IEA); hedgehog receptor activity (IEA)
GO process: adult walking behavior (IEA); autophagy (IEA); cellular response to low-density lipoprotein particle stimulus (IEA); cellular response to steroid hormone stimulus (IEA); cholesterol efflux (IEA); endocytosis (IEA); establishment of protein localization to membrane (IEA); membrane raft organization (IEA); negative regulation of cell death (IMP); negative regulation of macroautophagy (IEA); protein glycosylation (IEA); response to cadmium ion (IDA); response to drug (IEA)
GO component: endoplasmic reticulum (IEA); endosome (IEA); extracellular vesicular exosome (IEA); Golgi apparatus (IEA); integral component of plasma membrane (IEA); lysosomal membrane (IEA); membrane raft (IEA); nuclear envelope (IEA); perinuclear region of cytoplasm (IEA)
Domains: Niemann-Pick C type protein; Patched; Sterol-sensing domain

This is Npc1, Niemann-Pick disease, type C1 (Rattus norvegicus).